Organism: Homo sapiens
Source: CORUM
Purification: pull down
Reference: PMID 19815557

Subunits (3):
- GRB2 (growth factor receptor bound protein 2): Growth factor receptor-bound protein 2
- LTK (leukocyte receptor tyrosine kinase): Leukocyte tyrosine kinase receptor
- TNK2 (tyrosine kinase non receptor 2): Activated CDC42 kinase 1

Complex: ACK1-GRB2-LTK1 complex
Functions: regulation of protein kinase activity
